# YlpC regulon

Organism: Bacillus subtilis 168
Source: DBTBS 4.1
Positions: relative to the transcription start

Fatty acid and phospholipid regulator, activated by malonyl-CoA

Repressed targets (3):
Operon fabHAF
  - fabHA, beta-ketoacyl-acyl carrier protein synthase III 1: SigA promoter, site AATATATTGCCATGTGAAAAAAAATAGGATAGAATTAGTACCTGATACTAATAA at -40:+14, Schujman GE, et al. (2003): GS DP DB RG AR, immunoblotting; fabHB fabHB None Negative 1093778..1093840 None TATCTACACTTCTCTTTTTTTGTAAAAAAACCTTCTTTTTAGTACCAGATACTAATATCTAGT Schujman GE, et al. (2003): DB RG AR; fabI fabI None Negative 1247680..1247740 None GCGTTTGCTACGGTATGCGCTTTTCATCTGGACAAGGTTATGATATGATAGGAATTAAGAT Schujman GE, et al. (2003): DB RG AR
  - fabF, beta-ketoacyl-acyl carrier protein synthase II (involved in pimelate synthesis)
Operon fapR-plsX-fabDG
  - ylpC: SigA promoter, site ATCGTTGCATTCCAATCTATGAAATTATATACTACTATTAGTACCTAGTCTTAATTGTCCGGA at -45:+18, Schujman GE, et al. (2003): DB RG AR GS; Schujman GE, et al. (2006): FT; yhdNO yhdO None Negative 1031282..1031343 None CAGCTTTTTGGCGTTTAAACGAGAGAAATCTTAAAAATTAGTACCAGGTAATAAAAAATATT Schujman GE, et al. (2003): DB AR RG GS, immunoblotting

Consensus sequence: TTAGTAYC-W-GRTANTAA
